EC 1.7.99.1: hydroxylamine reductase

Other names: hydroxylamine (acceptor) reductase
Class: Oxidoreductases (EC 1.-.-.-) > Acting on other nitrogenous compounds as donors (EC 1.7.-.-) > With other acceptors (EC 1.7.99.-)
Reaction catalysed:
- A + NH4(+) + H2O = hydroxylamine + AH2 + H(+)
Rhea reactions: A + NH4(+) + H2O = hydroxylamine + AH2 + H(+) (RHEA:22052)
Comments:
- Reduced pyocyanine, methylene blue and flavins act as donors for the reduction of hydroxylamine.
- May be identical to EC 1.7.2.1.
Cofactors recorded on its proteins: hybrid [4Fe-2O-2S] cluster (154), [2Fe-2S] cluster (90), [4Fe-4S] cluster (64), heme c (4), heme (4)

Swiss-Prot proteins (158 in 157 organisms):
- Acetivibrio thermocellus (strain ATCC 27405 / DSM 1237 / JCM 9322 / NBRC 103400 / NCIMB 10682 / NRRL B-4536 / VPI 7372) (Clostridium thermocellum): hcp (A3DBE8)
- Acidiphilium cryptum (strain JF-5): hcp (A5FZG9)
- Acidithiobacillus ferridurans: hcp (P96095)
- Acidithiobacillus ferrooxidans (strain ATCC 53993 / BNL-5-31) (Leptospirillum ferrooxidans (ATCC 53993)): hcp (B5ERR7)
- Actinobacillus pleuropneumoniae serotype 3 (strain JL03): hcp (B0BRE1)
- Actinobacillus pleuropneumoniae serotype 5b (strain L20): hcp (A3N2J4)
- Actinobacillus pleuropneumoniae serotype 7 (strain AP76): hcp (B3GYM9)
- Actinobacillus succinogenes (strain ATCC 55618 / DSM 22257 / CCUG 43843 / 130Z): hcp (A6VL83)
- Aeromonas hydrophila subsp. hydrophila (strain ATCC 7966 / DSM 30187 / BCRC 13018 / CCUG 14551 / JCM 1027 / KCTC 2358 / NCIMB 9240 / NCTC 8049): hcp (A0KHA2)
- Aeromonas salmonicida (strain A449): hcp (A4SQN8)
- Aliivibrio fischeri (strain ATCC 700601 / ES114) (Vibrio fischeri): hcp (Q5DZ63)
- Aliivibrio fischeri (strain MJ11) (Vibrio fischeri): hcp (B5EV28)
- Bacteroides fragilis (strain ATCC 25285 / DSM 2151 / CCUG 4856 / JCM 11019 / LMG 10263 / NCTC 9343 / Onslow / VPI 2553 / EN-2): hcp (Q5LDB2)
- Bacteroides fragilis (strain YCH46): hcp (Q64UD5)
- Bacteroides thetaiotaomicron (strain ATCC 29148 / DSM 2079 / JCM 5827 / CCUG 10774 / NCTC 10582 / VPI-5482 / E50): hcp (Q8A9X8)
- Burkholderia ambifaria (strain ATCC BAA-244 / DSM 16087 / CCUG 44356 / LMG 19182 / AMMD) (Burkholderia cepacia (strain AMMD)): hcp (Q0B880)
- Burkholderia ambifaria (strain MC40-6): hcp (B1YXE9)
- Burkholderia lata (strain ATCC 17760 / DSM 23089 / LMG 22485 / NCIMB 9086 / R18194 / 383): hcp (Q397X6)
- Burkholderia vietnamiensis (strain G4 / LMG 22486) (Burkholderia cepacia (strain R1808)): hcp (A4JPG9)
- Caldanaerobacter subterraneus subsp. tengcongensis (strain DSM 15242 / JCM 11007 / NBRC 100824 / MB4) (Thermoanaerobacter tengcongensis): hcp (Q8R6M9)
- Chlorobaculum tepidum (strain ATCC 49652 / DSM 12025 / NBRC 103806 / TLS) (Chlorobium tepidum): hcp (Q8KBT4)
- Chloroherpeton thalassium (strain ATCC 35110 / GB-78): hcp (B3QXZ3)
- Clostridium acetobutylicum (strain ATCC 824 / DSM 792 / JCM 1419 / IAM 19013 / LMG 5710 / NBRC 13948 / NRRL B-527 / VKM B-1787 / 2291 / W): hcp1 (Q97FI7), hcp2 (Q97DP4)
- Clostridium botulinum (strain 657 / Type Ba4): hcp (C3L261)
- Clostridium botulinum (strain ATCC 19397 / Type A): hcp (A7FX38)
- Clostridium botulinum (strain Kyoto / Type A2): hcp (C1FUX4)
- Clostridium botulinum (strain Langeland / NCTC 10281 / Type F): hcp (A7GH10)
- Clostridium botulinum (strain Loch Maree / Type A3): hcp (B1KYK8)
- Clostridium botulinum (strain Okra / Type B1): hcp (B1IKK5)
- Clostridium novyi (strain NT): hcp (A0Q355)
- Clostridium perfringens (strain 13 / Type A): hcp (Q8XHA1)
- Clostridium tetani (strain Massachusetts / E88): hcp (Q898N5)
- Crocosphaera subtropica (strain ATCC 51142 / BH68) (Cyanothece sp. (strain ATCC 51142)): hcp (B1WRV9)
- Desulfitobacterium hafniense (strain DSM 10664 / DCB-2): hcp (B8FWP2)
- Desulfitobacterium hafniense (strain Y51): hcp (Q24S27)
- Desulfosudis oleivorans (strain DSM 6200 / JCM 39069 / Hxd3) (Desulfococcus oleovorans): hcp (A8ZYF3)
- Desulfovibrio desulfuricans (strain ATCC 27774 / DSM 6949 / MB): hcp (Q01770)
- Edwardsiella ictaluri (strain 93-146): hcp (C5BEA9)
- Enterobacter sp. (strain 638): hcp (A4W8P1)
- Escherichia coli (strain 55989 / EAEC): hcp (B7LD66)
- Escherichia coli (strain ATCC 8739 / DSM 1576 / NBRC 3972 / NCIMB 8545 / WDCM 00012 / Crooks): hcp (B1IWP9)
- Escherichia coli (strain K12 / DH10B): hcp (B1X814)
- Escherichia coli (strain K12 / MC4100 / BW2952): hcp (C4ZY45)
- Escherichia coli (strain K12): hcp (P75825)
- Escherichia coli (strain SE11): hcp (B6I8U4)
- Escherichia coli (strain SMS-3-5 / SECEC): hcp (B1LN27)
- Escherichia coli (strain UTI89 / UPEC): hcp (Q1RE52)
- Escherichia coli O127:H6 (strain E2348/69 / EPEC): hcp (B7UMW5)
- Escherichia coli O139:H28 (strain E24377A / ETEC): hcp (A7ZJU2)
- Escherichia coli O157:H7: hcp (Q8X6L0)
- Escherichia coli O157:H7 (strain EC4115 / EHEC): hcp (B5YSG9)
- Escherichia coli O17:K52:H18 (strain UMN026 / ExPEC): hcp (B7NAM4)
- Escherichia coli O1:K1 / APEC: hcp (A1A9B1)
- Escherichia coli O45:K1 (strain S88 / ExPEC): hcp (B7MHH8)
- Escherichia coli O6:H1 (strain CFT073 / ATCC 700928 / UPEC): hcp (Q8FJE0)
- Escherichia coli O6:K15:H31 (strain 536 / UPEC): hcp (Q0TJH6)
- Escherichia coli O7:K1 (strain IAI39 / ExPEC): hcp (B7NPH0)
- Escherichia coli O8 (strain IAI1): hcp (B7M801)
- Escherichia coli O81 (strain ED1a): hcp (B7MQX7)
- Escherichia coli O9:H4 (strain HS): hcp (A7ZYH7)
- Escherichia fergusonii (strain ATCC 35469 / DSM 13698 / CCUG 18766 / IAM 14443 / JCM 21226 / LMG 7866 / NBRC 102419 / NCTC 12128 / CDC 0568-73): hcp (B7LN38)
- Fusobacterium nucleatum subsp. nucleatum (strain ATCC 25586 / DSM 15643 / BCRC 10681 / CIP 101130 / JCM 8532 / KCTC 2640 / LMG 13131 / VPI 4355): hcp (Q8RFL1)
- Geobacter metallireducens (strain ATCC 53774 / DSM 7210 / GS-15): hcp (Q39RS2)
- Geobacter sulfurreducens (strain ATCC 51573 / DSM 12127 / PCA): hcp (Q74FD5)
- Gloeothece citriformis (strain PCC 7424) (Cyanothece sp. (strain PCC 7424)): hcp (B7KLG3)
- Halothermothrix orenii (strain H 168 / OCM 544 / DSM 9562): hcp (B8CZ59)
- Klebsiella variicola (strain 342) (Klebsiella pneumoniae): hcp (B5XYB9)
- Kosmotoga olearia (strain ATCC BAA-1733 / DSM 21960 / TBF 19.5.1): hcp (C5CIJ2)
- Lawsonia intracellularis (strain PHE/MN1-00): hcp (Q1MPA7)
- Mannheimia succiniciproducens (strain KCTC 0769BP / MBEL55E): hcp (Q65VW2)
- Maridesulfovibrio salexigens (strain ATCC 14822 / DSM 2638 / NCIMB 8403 / VKM B-1763) (Desulfovibrio salexigens): hcp (C6C030)
- Methanocaldococcus jannaschii (strain ATCC 43067 / DSM 2661 / JAL-1 / JCM 10045 / NBRC 100440) (Methanococcus jannaschii): hcp (Q58175)
- Methanocella arvoryzae (strain DSM 22066 / NBRC 105507 / MRE50): hcp (Q0W3X3)
- Methanococcus vannielii (strain ATCC 35089 / DSM 1224 / JCM 13029 / OCM 148 / SB): hcp (A6USL5)
- Methanosarcina mazei (strain ATCC BAA-159 / DSM 3647 / Goe1 / Go1 / JCM 11833 / OCM 88) (Methanosarcina frisia): hcp (Q8PS69)
- Methanothermobacter thermautotrophicus (strain ATCC 29096 / DSM 1053 / JCM 10044 / NBRC 100330 / Delta H) (Methanobacterium thermoautotrophicum): hcp (O27502)
- Microcystis aeruginosa (strain NIES-843 / IAM M-2473): hcp (B0JIR2)
- Moorella thermoacetica (strain ATCC 39073 / JCM 9320): hcp (Q2RM63)
- Natranaerobius thermophilus (strain ATCC BAA-1301 / DSM 18059 / JW/NM-WN-LF): hcp (B2A0K0)
- Nitratidesulfovibrio vulgaris (strain ATCC 29579 / DSM 644 / CCUG 34227 / NCIMB 8303 / VKM B-1760 / Hildenborough) (Desulfovibrio vulgaris): hcp (P31101)
- Parabacteroides distasonis (strain ATCC 8503 / DSM 20701 / CIP 104284 / JCM 5825 / NCTC 11152): hcp (A6LCQ4)
- Paracoccus denitrificans (strain Pd 1222): nirS (Q51700)
- Paracoccus pantotrophus (Thiosphaera pantotropha): nirS (P72181)
- Pectobacterium atrosepticum (strain SCRI 1043 / ATCC BAA-672) (Erwinia carotovora subsp. atroseptica): hcp (Q6D3T2)
- Pectobacterium carotovorum subsp. carotovorum (strain PC1): hcp (C6DF39)
- Petrotoga mobilis (strain DSM 10674 / SJ95): hcp (A9BHK9)
- Photobacterium phosphoreum: hcp (Q8G969)
- Photobacterium profundum (strain SS9): hcp (Q6LG35)
- Porphyromonas gingivalis (strain ATCC 33277 / DSM 20709 / CIP 103683 / JCM 12257 / NCTC 11834 / 2561): hcp (B2RJM1)
- Porphyromonas gingivalis (strain ATCC BAA-308 / W83): hcp (Q7MVY0)
- Proteus mirabilis (strain HI4320): hcp (B4F1C2)
- Pseudomonas aeruginosa (strain ATCC 15692 / DSM 22644 / CIP 104116 / JCM 14847 / LMG 12228 / 1C / PRS 101 / PAO1): nirS (P24474)
- Rhodobacter capsulatus (Rhodopseudomonas capsulata): hcp (Q6WRT6)
- Rhodospirillum rubrum (strain ATCC 11170 / ATH 1.1.1 / DSM 467 / LMG 4362 / NCIMB 8255 / S1): hcp (Q2RQN9)
- Rippkaea orientalis (strain PCC 8801 / RF-1) (Cyanothece sp. (strain PCC 8801)): hcp (B7JYM8)
- Salmonella agona (strain SL483): hcp (B5F118)
- Salmonella choleraesuis (strain SC-B67): hcp (Q57R63)
- Salmonella dublin (strain CT_02021853): hcp (B5FQ13)
- Salmonella enteritidis PT4 (strain P125109): hcp (B5QYM1)
- Salmonella gallinarum (strain 287/91 / NCTC 13346): hcp (B5R885)
- Salmonella heidelberg (strain SL476): hcp (B4TCZ8)
- Salmonella newport (strain SL254): hcp (B4T0F9)
- Salmonella paratyphi A (strain AKU_12601): hcp (B5BBT7)
- Salmonella paratyphi A (strain ATCC 9150 / SARB42): hcp (Q5PGK4)
- Salmonella paratyphi B (strain ATCC BAA-1250 / SPB7): hcp (A9N804)
- Salmonella paratyphi C (strain RKS4594): hcp (C0PXQ7)
- Salmonella schwarzengrund (strain CVM19633): hcp (B4TRQ3)
- Salmonella typhi: hcp (Q8Z829)
- Salmonella typhimurium (strain LT2 / SGSC1412 / ATCC 700720): hcp (Q8ZQE8)
- Shewanella amazonensis (strain ATCC BAA-1098 / SB2B): hcp (A1S3Z6)
- Shewanella baltica (strain OS155 / ATCC BAA-1091): hcp (A3D1X1)
- Shewanella baltica (strain OS185): hcp (A6WKS2)
- Shewanella baltica (strain OS195): hcp (A9L5Q1)
- Shewanella baltica (strain OS223): hcp (B8EBN7)
- Shewanella frigidimarina (strain NCIMB 400): hcp (Q07X28)
- Shewanella loihica (strain ATCC BAA-1088 / PV-4): hcp (A3QBU2)
- Shewanella oneidensis (strain ATCC 700550 / JCM 31522 / CIP 106686 / LMG 19005 / NCIMB 14063 / MR-1): hcp (Q8EH67)
- Shewanella pealeana (strain ATCC 700345 / ANG-SQ1): hcp (A8H1E5)
- Shewanella putrefaciens (strain CN-32 / ATCC BAA-453): hcp (A4Y4L9)
- Shewanella sediminis (strain HAW-EB3): hcp (A8FSF3)
- Shewanella sp. (strain ANA-3): hcp (A0KZL7)
- Shewanella sp. (strain MR-4): hcp (Q0HGB4)
- Shewanella sp. (strain MR-7): hcp (Q0HSK7)
- Shewanella sp. (strain W3-18-1): hcp (A1RMB2)
- Shewanella woodyi (strain ATCC 51908 / MS32): hcp (B1KI74)
- Shigella boydii serotype 18 (strain CDC 3083-94 / BS512): hcp (B2TUK6)
- Shigella boydii serotype 4 (strain Sb227): hcp (Q323M9)
- Shigella dysenteriae serotype 1 (strain Sd197): hcp (Q32DZ1)
- Shigella flexneri: hcp (Q83S05)
- Shigella flexneri serotype 5b (strain 8401): hcp (Q0T8K8)
- Shigella sonnei (strain Ss046): hcp (Q3Z3R0)
- Solidesulfovibrio magneticus (strain ATCC 700980 / DSM 13731 / RS-1) (Desulfovibrio magneticus): hcp (C4XL87)
- Stutzerimonas stutzeri (Pseudomonas stutzeri): nirS (P24040)
- Syntrophobacter fumaroxidans (strain DSM 10017 / MPOB): hcp (A0LNW5)
- Thermoanaerobacter pseudethanolicus (strain ATCC 33223 / 39E) (Clostridium thermohydrosulfuricum): hcp (B0KD48)
- Thermoanaerobacter sp. (strain X514): hcp (B0K5Y2)
- Thermodesulfovibrio yellowstonii (strain ATCC 51303 / DSM 11347 / YP87): hcp (B5YHX5)
- Thermosipho melanesiensis (strain DSM 12029 / CIP 104789 / BI429): hcp (A6LL16)
- Thermotoga maritima (strain ATCC 43589 / DSM 3109 / JCM 10099 / NBRC 100826 / MSB8): hcp (Q9X0Q4)
- Thermotoga petrophila (strain ATCC BAA-488 / DSM 13995 / JCM 10881 / RKU-1): hcp (A5IN10)
- Tolumonas auensis (strain DSM 9187 / NBRC 110442 / TA 4): hcp (C4LA04)
- Trichormus variabilis (strain ATCC 29413 / PCC 7937) (Anabaena variabilis): hcp (Q3M890)
- Vibrio atlanticus (strain LGP32) (Vibrio splendidus (strain Mel32)): hcp (B7VQW0)
- Vibrio parahaemolyticus serotype O3:K6 (strain RIMD 2210633): hcp (Q87QG0)
- Vibrio vulnificus (strain CMCP6): hcp (Q8D8V3)
- Vibrio vulnificus (strain YJ016): hcp (Q7MLM1)
- Yersinia enterocolitica serotype O:8 / biotype 1B (strain NCTC 13174 / 8081): hcp (A1JMA4)
- Yersinia pestis: hcp (Q8ZGE1)
- Yersinia pestis (strain Pestoides F): hcp (A4TN50)
- Yersinia pestis bv. Antiqua (strain Angola): hcp (A9R4X7)
- Yersinia pestis bv. Antiqua (strain Antiqua): hcp (Q1CAA5)
- Yersinia pestis bv. Antiqua (strain Nepal516): hcp (Q1CGD1)
- Yersinia pseudotuberculosis serotype I (strain IP32953): hcp (Q66CL7)
- Yersinia pseudotuberculosis serotype IB (strain PB1/+): hcp (B2K9Z2)
- Yersinia pseudotuberculosis serotype O:1b (strain IP 31758): hcp (A7FK04)
- Yersinia pseudotuberculosis serotype O:3 (strain YPIII): hcp (B1JRH0)
- Zymomonas mobilis subsp. mobilis (strain ATCC 31821 / ZM4 / CP4): hcp (Q5NRB3)
